Curated chemical-gene interactions, Comparative Toxicogenomics Database
Organism: Brachionus calyciflorus

The compound results in decreased expression of mRNA:
- CAT, SOD1 (PMID 23451185)

The compound results in increased expression of mRNA:
- SOD2 (PMID 23451185)

Compound: Resveratrol (MeSH D000077185)
